Varenicline tartrate (JAN/USAN)
KEGG drug D06282
Also called: Chantix (TN); Champix (TN); Tyrvaya (TN)

[Properties]
Formula: C13H13N3. C4H6O6
Exact mass: 361.1274
Mol weight: 361.35

[Efficacy]
Smoking cessation adjunct, Selective nicotinic acetylcholine receptor modulator

[Diseases]
Dry eye disease

[Targets]
CHRNA4/CHRNB2

[Pathways of the targets]
Neuroactive ligand-receptor interaction (hsa04080)
Cholinergic synapse (hsa04725)

[Class]
Neuropsychiatric agent
DG01571  Nicotinic cholinergic receptor partial agonist
DG01715  Drugs for nicotine dependence

[Classification]
Anatomical Therapeutic Chemical (ATC) classification > N NERVOUS SYSTEM > N07 OTHER NERVOUS SYSTEM DRUGS > N07B DRUGS USED IN ADDICTIVE DISORDERS > N07BA Drugs used in nicotine dependence > N07BA03 Varenicline
Anatomical Therapeutic Chemical (ATC) classification > S SENSORY ORGANS > S01 OPHTHALMOLOGICALS > S01X OTHER OPHTHALMOLOGICALS > S01XA Other ophthalmologicals > S01XA28 Varenicline
USP drug classification > Anti-Addiction/Substance Abuse Treatment Agents > Smoking Cessation Agents > Varenicline
USP drug classification > Ophthalmic Agents > Ophthalmic Agents, Other > Varenicline
Therapeutic category of drugs in Japan > 7  Agents not mainly for therapeutic purpose > 79  Other agents not mainly for therapeutic purpose > 799  Miscellaneous > 7990  Miscellaneous
Drug groups > Neuropsychiatric agent > DG01571  Nicotinic cholinergic receptor partial agonist > DG00995  Varenicline
Drug groups > Neuropsychiatric agent > DG01715  Drugs for nicotine dependence > DG00995  Varenicline
Target-based classification of drugs > Ion channels > Ligand-gated ion channels > Acetylcholine (nicotinic) > CHRNA4/CHRNB2
New drug approvals in the USA [br08319.html] > New molecular entities and new therapeutic biological products
New drug approvals in Europe [br08329.html] > European public assessment reports (EPAR) authorised medicine
New drug approvals in Japan [br08318.html] > Drugs with new active ingredients
New drug approvals in the USA, Europe and Japan [br08328.html] > Approval dates by FDA, EMA and PMDA

[Comment]
Therapeutic category: 7990
ATC code: N07BA03 S01XA28
Chemical structure group: DG00995
Product (DG00995): D06282<JP/US>

[Cross-references]
CAS: 375815-87-5
PubChem: 47207939
ChEBI: 84507
LigandBox: D06282
